Diagram of the neural circuitry underlying delay eyeblink conditioning
Cerebellar learning mechanisms. John H. Freeman. Brain Res. ;1621:260-269. PMC4385749, F5

Diagram of the neural circuitry underlying delay eyeblink conditioning. The cerebellar anterior interpositus nucleus (AIN) and Purkinje cells (Pc) in the cerebellar cortex receive convergent input from the conditioned stimulus (CS, green) and unconditioned stimulus (US, red) neural pathways. The CS pathway for an auditory CS includes the cochlear nuclei (CN), superior olive (not shown), lateral lemniscus (not shown), inferior colliculus (IC), medial auditory thalamus (MAT), basilar pontine nuclei (PN), mossy fiber (mf) projection to the AIN and cortical granule cells (Gc), and the parallel fiber (pf) projections to Purkinje cells. The US pathway includes the trigeminal nucleus (TN), dorsal accessory division of the inferior olive (IO), and the climbing fiber (cf) projection to the AIN and Pc. The output pathway for performance of the conditioned blink response (orange) includes the AIN projection to the red nucleus (RN) and its projection to facial motor nucleus (FN) which causes the eyelid closure conditioned response (CR). Feedback projections from the AIN to the PN, MAT, and IO regulate CS and US input to facilitate acquisition and maintain plasticity within the cerebellum. Inhibitory synapses are depicted by a flat ending. All other synapses are excitatory.

Candidate Homo sapiens genes, from OCR of the figure and alias matching: PC, GC, CS
